Diethylstilbestrol
Cricetinae, Comparative Toxicogenomics Database, MeSH D004054

Diethylstilbestrol results in increased expression of mRNA:
- DDIT3 (PMID 19013231)
